EC 1.1.1.131: mannuronate reductase

Other names: mannonate dehydrogenase
Class: Oxidoreductases (EC 1.-.-.-) > Acting on the CH-OH group of donors (EC 1.1.-.-) > With NAD(+) or NADP(+) as acceptor (EC 1.1.1.-)
Reaction catalysed:
- D-mannonate + NAD(+) = D-mannuronate + NADH + H(+)
- D-mannonate + NADP(+) = D-mannuronate + NADPH + H(+)
Rhea reactions: D-mannonate + NAD(+) = D-mannuronate + NADH + H(+) (RHEA:10632); D-mannonate + NADP(+) = D-mannuronate + NADPH + H(+) (RHEA:10636)
Comments:
- Formerly EC 1.1.1.180 and EC 1.2.1.34.
